Relations of Homo sapiens FAM13A in Comparative Toxicogenomics Database, through Pathway Commons
Gene-to-gene relations here were derived automatically, often by joining two papers through a shared chemical. They need not mean that one gene acts on the other.

FAM13A has its expression controlled by PIK3CA [PMID 20453058]; PPARG [PMID 16197558].
FAM13A is affected by (-)-demecolcine [PMID 23649840]; 17beta-estradiol [PMID 19484750, 20106945, 21632981]; 4,4'-sulfonyldiphenol [PMID 31601247]; CGP 52608 [PMID 28238834]; FR900359 [PMID 37730182]; N,N,N',N'-tetrakis(2-pyridylmethyl)ethylenediamine [PMID 12756304]; aflatoxin B1 [PMID 22100608, 27153756, 30157460]; aldehyde [PMID 25014914]; all-trans-retinoic acid [PMID 23724009, 23830798]; amphotericin B [PMID 28534445]; aristolochic acid A [PMID 33212167]; azoxystrobin [PMID 33512557]; benzo[a]pyrene [PMID 30157460]; benzo[e]pyrene [PMID 30157460]; bisphenol A [PMID 29275510, 30816183, 32528016]; butanal [PMID 26079696]; ciglitazone [PMID 16197558]; cobalt dichloride [PMID 19320972, 19376846]; cyclosporin A [PMID 19770486, 20106945, 25562108]; dioxygen [PMID 24236059, 26516004]; doxorubicin [PMID 29803840]; ethanol [PMID 23378141]; folic acid [PMID 23378141]; fulvestrant [PMID 31601247]; hydroquinone [PMID 31256213].
FAM13A is affected by methapyrilene [PMID 30157460]; methylisothiazolinone [PMID 31629900]; nickel atom [PMID 25583101]; nickel dichloride [PMID 21455298]; paracetamol [PMID 26690555, 29067470, 33387578]; pentanal [PMID 26079696]; picoxystrobin [PMID 33512557]; pioglitazone [PMID 30031879]; propanal [PMID 26079696]; pyrimidifen [PMID 33512557]; quercetin [PMID 21632981]; quinolin-8-ol [PMID 21632981]; resorcinol [PMID 22623647]; rotenone [PMID 33512557]; sodium arsenite [PMID 22714537]; trichostatin A [PMID 28542535]; valproic acid [PMID 23179753, 25979313, 29154799]; vandetanib [PMID 16052530]; vorinostat [PMID 27188386]; zinc sulfate [PMID 12756304].
FAM13A is in a complex with RORA.